Caption: Cholesterol transport in polarized cells. Polarized cells form distinct apical (red) and basolateral (blue) membrane compartments, which are separated by tight junctions (TJ). Proteins and lipids are sorted along the biosynthetic and endocytic pathways indicated by blue (basolateral) and red (apical) vesicles. Plasma membrane cholesterol is transported in vesicles between the basolateral and apical membrane via a subapical compartment or apical recycling compartment (SAC/ARC). Recycling to the basolateral membrane can also occur from this compartment (a). LDL cholesterol has the same fate as in nonpolarized cells (b). A fraction of de novo synthesized cholesterol is transported along the biosynthetic pathway as in nonpolarized cells. In the TGN, cholesterol might form microdomains or rafts along with sphingolipids that segregate from the remaining TGN membrane and carry apically destined proteins and lipids to the apical membrane shown in red (c). Basolaterally destined vesicles (blue) bud off of the TGN but should contain less cholesterol (d). Plasma membrane cholesterol can shuttle rapidly between the plasma membrane domains by nonvesicular transport. This process involves fast transbilayer migration of cholesterol to circumvent the lateral diffusion barrier created by the TJ in the exoplasmic leaflet of the plasma membrane. Transport through the cytoplasm bound to a protein carrier (e), and/or diffusion along the inner monolayer (f) result in rapid exchange of cholesterol between the apical and basolateral plasma membrane domain. CE formation occurs as in nonpolarized cells but is omitted for clarity.
Paper: Intracellular cholesterol transport. Frederick R. Maxfield, et al. J Clin Invest. 2002 Oct 1;110(7):891-898. PMC151159, F3
Pathway figure: Cholesterol transport in polarized cells
